AURKA
Organism: Homo sapiens
Modification: phosphorylation
Protein name: Aurora kinase A

Substrates and sites (the sources may list a subunit or partner of the modifying enzyme):
- ALDH1A1: Thr267 [PhosphoSite, REACH, RLIMS-P, SIGNOR, Sparser; PMID 28193222]; Thr442 [PhosphoSite, REACH, RLIMS-P, SIGNOR, Sparser; PMID 28193222]; Thr493 [PhosphoSite, REACH, RLIMS-P, SIGNOR, Sparser; PMID 28193222]
- AR: Thr282 [PhosphoSite, SIGNOR; PMID 20713353]; Ser293 [PhosphoSite, SIGNOR; PMID 20713353]
- ARHGEF2: Ser886 [HPRD, PhosphoSite, REACH, RLIMS-P, SIGNOR, Sparser, dbPTM, phosphoELM; PMID 14970201, 18669648, 17488622, 19667072, 28096473, 28301299, 29036929, 33508039, 19690332]; Ser960 [SIGNOR; PMID 17488622]
- ARPC1B: Thr21 [HPRD, PhosphoSite, RLIMS-P, SIGNOR, Sparser; PMID 20603326, 28007610]
- AURKA: Ser10 [KEA, PhosphoSite, RLIMS-P, phosphoELM; PMID 16083426, 27624869]; Thr16 [KEA, PhosphoSite, phosphoELM; PMID 16083426]; Ser41 [HPRD, KEA, PhosphoSite, phosphoELM; PMID 16083426]; Ser67 [KEA, PhosphoSite, phosphoELM; PMID 16083426]; Ser83 [HPRD, KEA, PhosphoSite, phosphoELM; PMID 16083426]; Ser98 [KEA, PhosphoSite, phosphoELM; PMID 16083426]; Ser104 [KEA, PhosphoSite, phosphoELM; PMID 16083426]; Tyr148 [KEA, PhosphoSite, phosphoELM; PMID 16083426]; Ser226 [KEA, PhosphoSite, phosphoELM; PMID 16083426]; Ser266 [KEA, PhosphoSite, phosphoELM; PMID 16083426]; Ser278 [KEA, PhosphoSite, phosphoELM; PMID 16083426]; Thr287 [HPRD, KEA, PhosphoSite, phosphoELM; PMID 16083426]; Thr288 [HPRD, KEA, PhosphoSite, REACH, RLIMS-P, SIGNOR, phosphoELM; PMID 11039908, 16083426, 17895985, 18663361, 20825672, 20842194, 21347367, 21600017, 21829699, 22240781, 22451695, 22529102, 23037716, 23043539, 23516487, 23678290, 24152729, 24195668, 24499673, 24867643, 24930769, 25987188, 26124292, 26134678, 26246606, 26296477, 26369427, 26734566, 26842935, 27091106, 27148480, 27411893, 27418139, 27624869, 27713168, 28458622, 29656197]; Ser342 [KEA, PhosphoSite, phosphoELM; PMID 16083426]; Ser391 [KEA, PhosphoSite, phosphoELM; PMID 16083426]
- AURKAIP1: Ser70 [PhosphoSite, RLIMS-P, SIGNOR; PMID 17957726]
- BCL2L11: Ser93 [PhosphoSite, SIGNOR; PMID 23912711]; Ser94 [PhosphoSite, SIGNOR; PMID 23912711]; Ser98 [PhosphoSite, SIGNOR; PMID 23912711]
- BRCA1: Ser12 [KEA; PMID 14990569]; Ser267 [KEA; PMID 14990569]; Ser308 [HPRD, KEA, PhosphoSite, REACH, RLIMS-P, SIGNOR, Sparser, dbPTM, phosphoELM; PMID 14990569, 18026198, 20011137, 22340593, 22864622, 24775809, 34050264]
- CDC25B: Ser312 [HPRD, KEA; PMID 15128871, 12400006]; Ser339 [HPRD, KEA; PMID 15128871, 12400006]; Ser353 [HPRD, KEA, NCI-PID, PhosphoSite, REACH, RLIMS-P, SIGNOR, Sparser, dbPTM, phosphoELM; PMID 15128871, 12400006, 16082213, 19836940, 22451695, 22864622, 33451333]
- CENPA: Ser7 [HPRD, KEA, NCI-PID, PhosphoSite, RLIMS-P, Sparser, dbPTM, phosphoELM; PMID 11756469, 14667408, 15108802, 22864622, 33451333, 18239465]
- CETN2: Ser170 [PhosphoSite, SIGNOR, Sparser, phosphoELM; PMID 21731694]
- CPAP: Ser467 [PhosphoSite]
- CRMP1: Thr101 [PhosphoSite]; Thr102 [PhosphoSite]; Thr215 [PhosphoSite]; Thr216 [PhosphoSite]
- CTNNB1: Ser552 [SIGNOR, Sparser; PMID 25217103]; Ser675 [SIGNOR, Sparser; PMID 25217103]
- DCTN1: Ser19 [PhosphoSite, Sparser; PMID 23547029, 26734572]
- DLGAP5: Ser627 [HPRD, KEA, NCI-PID, PhosphoSite, SIGNOR, dbPTM; PMID 16631581, 15987997]; Ser725 [HPRD, KEA, NCI-PID, PhosphoSite, SIGNOR, dbPTM, phosphoELM; PMID 16631581, 15987997, 18669648]; Ser757 [KEA, NCI-PID, PhosphoSite, SIGNOR, dbPTM; PMID 16631581, 15987997]; Ser830 [KEA, NCI-PID, PhosphoSite, SIGNOR; PMID 16631581, 15987997]
- EGFR: Thr678 [REACH, SIGNOR, Sparser; PMID 23520446]; Ser1070 [REACH, RLIMS-P, SIGNOR, Sparser; PMID 23520446]
- ESR1: Ser167 [PhosphoSite, SIGNOR, Sparser; PMID 24166501]; Ser305 [PhosphoSite, SIGNOR, Sparser; PMID 24166501]
- FADD: Ser203 [PhosphoSite, REACH, RLIMS-P, SIGNOR, Sparser; PMID 21978935, 26563258]
- FAF1: Ser289 [HPRD, PhosphoSite, REACH, SIGNOR, Sparser, phosphoELM; PMID 18790738, 28717217]; Ser291 [HPRD, PhosphoSite, REACH, RLIMS-P, SIGNOR, Sparser, phosphoELM; PMID 18790738, 28717217]
- FANCA: Ser165 [PhosphoSite, SIGNOR, Sparser; PMID 27398318]
- GMNN: Thr25 [PhosphoSite, RLIMS-P, SIGNOR, Sparser; PMID 23695679, 26380219, 30241373]
- GSK3B: Ser9 [HPRD, PhosphoSite, REACH, RLIMS-P, SIGNOR, Sparser, phosphoELM; PMID 19060929, 21885865, 25115395, 26782714, 28764929]
- H3C13: Ser11 [KEA; PMID 14667408]
- H3C3: Ser11 [KEA, PhosphoSite, SIGNOR, phosphoELM; PMID 12082625, 15108802, 15249581, 17938195, 12588998, 14583461, 12234980]
- HAUS8: Ser19 [PhosphoSite]; Ser20 [PhosphoSite]
- HNRNPK: Ser379 [PhosphoSite, RLIMS-P, Sparser; PMID 21821029, 22852086, 26782714]
- KCTD12: Ser200 [PhosphoSite, Sparser; PMID 28869606]; Ser243 [PhosphoSite, RLIMS-P, SIGNOR, Sparser; PMID 28869606]
- KIF4A: Thr799 [PhosphoSite, SIGNOR; PMID 31881080]
- LATS2: Ser83 [KEA, PhosphoSite, SIGNOR, Sparser, dbPTM, phosphoELM; PMID 15147269, 33451333, 10673337]; Ser380 [HPRD, PhosphoSite, RLIMS-P, SIGNOR, Sparser, phosphoELM; PMID 21822051, 25482410]
- LDHB: Ser162 [PhosphoSite, SIGNOR, Sparser; PMID 31804482, 33451333]
- LIMK1: Ser307 [PhosphoSite, SIGNOR, Sparser; PMID 22864622, 28445157, 22214762]; Thr508 [PhosphoSite]
- LIMK2: Ser283 [PhosphoSite]; Thr494 [PhosphoSite]; Thr505 [PhosphoSite]
- MAP9: Ser305 [PhosphoSite]; Ser625 [PhosphoSite, RLIMS-P, SIGNOR, Sparser; PMID 17925329, 28980356]
- MAPRE3: Ser176 [PhosphoSite, RLIMS-P, SIGNOR; PMID 19696028]
- MBD3: Ser24 [HPRD, KEA, PhosphoSite, SIGNOR, phosphoELM; PMID 12354758]; Ser85 [HPRD, PhosphoSite, SIGNOR, phosphoELM; PMID 12354758]
- MCM2: Ser220 [PhosphoSite]
- MCRS1: Ser35 [PhosphoSite]; Ser36 [PhosphoSite, RLIMS-P, SIGNOR; PMID 27192185]
- MYBBP1A: Ser1303 [HPRD, PhosphoSite, phosphoELM]
- NDC80: Ser44 [PhosphoSite]; Ser55 [PhosphoSite, Sparser; PMID 33988677]; Ser69 [PhosphoSite, Sparser; PMID 31872801, 33988677]
- NDEL1: Ser251 [KEA, NCI-PID, RLIMS-P, SIGNOR, Sparser; PMID 17060449, 15687499, 17545617, 19724260, 20141511, 20688183, 22864622, 33451333]
- NEDD1: Ser405 [PhosphoSite, SIGNOR, Sparser; PMID 23273898, 31028180]
- NEDD9: Ser296 [PhosphoSite, REACH, RLIMS-P, SIGNOR, Sparser; PMID 16184168, 19539609, 19937461, 20825672, 23539442, 25817040]
- NFKBIA: Ser32 [NCI-PID, PhosphoSite, REACH, SIGNOR; PMID 17308110, 23993973]; Ser63 [PhosphoSite]; Ser262 [PhosphoSite]
- NPM1: Ser125 [PhosphoSite]
- NSD2: Ser56 [SIGNOR; PMID 35389552]
- NUMA1: Thr1804 [PhosphoSite]; Thr1811 [PhosphoSite]; Thr1812 [PhosphoSite]; Ser1883 [PhosphoSite]; Ser1887 [PhosphoSite]; Ser1969 [PhosphoSite, RLIMS-P, Sparser; PMID 26832443, 33869212]; Ser1991 [PhosphoSite]; Ser2047 [PhosphoSite, Sparser; PMID 31101817]; Thr2084 [PhosphoSite]; Ser2087 [PhosphoSite]
- NUSAP1: Ser240 [PhosphoSite]
- PARD3: Ser962 [PhosphoSite, SIGNOR, dbPTM; PMID 19812038]
- PHB2: Ser39 [PhosphoSite]
- PHLDA1: Ser95 [PhosphoSite, SIGNOR; PMID 21807936]
- PIN1: Ser16 [PhosphoSite, RLIMS-P, SIGNOR, Sparser, phosphoELM; PMID 23970419, 32195254, 33807199]
- PKD2: Ser829 [PhosphoSite, RLIMS-P; PMID 21670214]
- PLK1: Thr210 [HPRD, KEA, NCI-PID, PhosphoSite, REACH, RLIMS-P, SIGNOR, Sparser, dbPTM, phosphoELM; PMID 15611664, 18566290, 18615013, 20633640, 23618492, 23695676, 24338364, 24667170, 25042804, 25871386, 25925375, 26114094, 26206521, 27504491, 27721411, 27908669, 28126323, 28994651, 30414309, 30854428, 30899597, 33280275, 34759346, 12207013, 18477460, 18669648, 18691976, 19369195]
- PSEN2: Ser19 [PhosphoSite]
- RALA: Ser194 [KEA, PhosphoSite, REACH, RLIMS-P, SIGNOR, Sparser; PMID 15637052, 19901077, 20696399, 20940393, 21170262, 21822277, 23830877, 24222664, 25987188, 29047224, 30070631, 30995277, 34359657]
- RASSF1: Thr202 [PhosphoSite]; Ser203 [PhosphoSite]; Thr206 [HPRD, PhosphoSite, SIGNOR, Sparser; PMID 17563743, 22438769, 30944388, 33451333]; Ser207 [PhosphoSite, RLIMS-P, SIGNOR, Sparser; PMID 17563743, 22438769, 30944388, 31963420, 33451333]
- RBBP8: Ser327 [PhosphoSite]; Ser593 [PhosphoSite]
- RUNX3: Thr14 [PhosphoSite]; Thr173 [PhosphoSite]
- SDCBP: Ser131 [PhosphoSite]; Thr200 [PhosphoSite]
- SECISBP2L: Thr573 [PhosphoSite, SIGNOR; PMID 31314582]
- SIRT1: Thr344 [PhosphoSite, Sparser; PMID 30517871]
- SKI: Ser326 [PhosphoSite, REACH, SIGNOR; PMID 26138431]; Ser383 [PhosphoSite, REACH, SIGNOR; PMID 26138431]
- SOX8: Ser327 [PhosphoSite, SIGNOR; PMID 32550913]
- SPAG5: Ser115 [PhosphoSite, SIGNOR; PMID 25009111]
- SPIN1: Ser109 [PhosphoSite, SIGNOR; PMID 22258766]; Ser124 [PhosphoSite, SIGNOR; PMID 22258766]
- TACC3: Ser34 [KEA, RLIMS-P, SIGNOR, Sparser; PMID 14602875, 16172205, 26134678, 31823729, 33280275]; Ser552 [KEA, SIGNOR, Sparser; PMID 14602875, 16172205, 26134678, 31823729, 33280275]; Ser558 [HPRD, KEA, NCI-PID, PhosphoSite, RLIMS-P, SIGNOR, Sparser, phosphoELM; PMID 14602875, 16172205, 15687499, 17060449, 17545617, 20566684, 22294613, 23861900, 23918938, 25596274, 26090906, 26134678, 31823729, 33280275]
- TIFA: Thr9 [PhosphoSite, SIGNOR; PMID 28069801]
- TP53: Ser106 [PhosphoSite, RLIMS-P, SIGNOR; PMID 23201157]; Ser215 [KEA, NCI-PID, PhosphoSite, REACH, RLIMS-P, SIGNOR, Sparser, phosphoELM; PMID 15469940, 14702041, 22350019, 22396649, 24089029, 25217103, 28043820, 29455673, 32851091]; Ser315 [HPRD, KEA, NCI-PID, PhosphoSite, REACH, RLIMS-P, SIGNOR, Sparser, dbPTM, phosphoELM; PMID 10884347, 12064478, 14702041, 16552184, 1956339, 92065884, 15469940, 15749021, 16441230, 17999753, 18974145, 21502403, 22015590, 22396649, 22864622, 23565200, 24173284, 25217103, 25333414, 25398437, 25634113, 25848977, 27933271, 28043820, 30266789, 31647033, 32606370, 32851091, 33072328, 33451333, 17287340, 19413330]
- TP73: Ser235 [PhosphoSite, RLIMS-P, SIGNOR, Sparser; PMID 22340593, 33375680, 33451333]
- TPX2: Ser121 [PhosphoSite, SIGNOR, Sparser; PMID 26240182, 32284347, 33280275]; Ser125 [PhosphoSite, SIGNOR, Sparser; PMID 26240182, 33280275]
- VHL: Ser72 [PhosphoSite, RLIMS-P, Sparser; PMID 23785518, 24858415, 28114281]
- WDR62: Ser32 [PhosphoSite, SIGNOR; PMID 25501809]; Ser33 [PhosphoSite, SIGNOR; PMID 25501809]; Ser49 [PhosphoSite, REACH; PMID 26713495]; Thr50 [PhosphoSite, REACH; PMID 26713495]
- WWC1: Ser539 [PhosphoSite, SIGNOR, Sparser; PMID 21878642, 23493077]
- YAP1: Ser397 [PhosphoSite]
- YY1: Ser365 [PhosphoSite, Sparser; PMID 28855673, 33451333]